EC 2.7.1.25: adenylyl-sulfate kinase (BRENDA) (part 1 of 3)
Reaction: ATP + adenylyl sulfate = ADP + 3'-phosphoadenylyl sulfate
Class: Transferases > Transferring phosphorus-containing groups > Phosphotransferases with an alcohol group as acceptor
Synonyms: 3'-phosphoadenosine 5'-phosphosulfate synthetase1, 3'-phosphoadenosine-5'-phosphosulfate synthetase, 5'-phosphoadenosine sulfate kinase, adenosine 5'-phosphosulfate kinase, adenosine 5-phosphosulfate kinase, adenosine 5’-phosphosulfate kinase, adenosine phosphosulfate kinase, adenosine phosphosulfokinase, adenosine-5'-phosphosulfate 3'-phosphotransferase, adenosine-5'-phosphosulfate kinase, adenosine-5'-phosphosulfate-3'-phosphokinase, adenosine-5'phosphosulfate kinase, adenosine-5’-phosphosulfate kinase, adenylyl-sulfate kinase, adenylylsulfate 3'-phosphotransferase, adenylylsulfate kinase, APK, APK1, APK2, APK3, APK4, APS kinase, APS-kinase, APSK, APSK1, ATP adenosine-5'-phosphosulfate 3'-phosphotransferase, ATP sulfurylase-APS kinase, CysC, kinase, adenylylsulfate (phosphorylating), MgATP:APS 3'-phosphotransferase, More, PAPS 2, PAPS synthase, PAPS synthetase, PAPSS, PAPSS 1, PAPSS1
BRENDA pathways: sulfate reduction
KEGG pathways: Microbial metabolism in diverse environments; Purine metabolism; Sulfur metabolism
MetaCyc pathways: assimilatory sulfate reduction IV; sulfate activation for sulfonation

Yu, M.; Martin, R.L.; Jain, S.; Chen, L.J.; Segel, I.H. Rat liver ATP-sulfurylase: purification, kinetic characterization, and interaction with arsenate, selenate, phosphate, and other inorganic oxyanions (1989), Arch. Biochem. Biophys., 269, 156-174.
Organisms: Rattus norvegicus
Substrates and products: ATP + adenosine 5-phosphosulfate <=> ADP + 3'-phosphoadenosine 5'-phosphosulfate (i.e. adenylylsulfate or APS; product: i.e. 3'-phosphoadenylylsulfate or PAPS, via a phosphorylated enzyme intermediate)
Metals and ions: Mg2+ (activation)
Source tissue: liver

Hommes, F.A.; Moss, L.; Touchton, J. Purification and some properties of liver adenylylsulfate kinase (1987), Biochim. Biophys. Acta, 924, 270-275.
Organisms: Rattus norvegicus
Substrates and products: ATP + adenosine 5-phosphosulfate <=> ADP + 3'-phosphoadenosine 5'-phosphosulfate (i.e. adenylylsulfate or APS; product: i.e. 3'-phosphoadenylylsulfate or PAPS, via a phosphorylated enzyme intermediate)
Activators (+): dithiothreitol (activation)
Inhibitors (-): adenosine 5'-phosphosulfate (potent substrate inhibition, ATP reverses); iodoacetamide (strong inhibition, dithiothreitol partially protects)
KM: kinetic study
Specific activity: 52.5 µmol/min/mg
Localisation: cytosol
Source tissue: liver
Subunits: tetramer (4 * 14500, SDS-PAGE)
Molecular weight: 14500 Da (4 * 14500, SDS-PAGE); 58000 Da (gel filtration)
pH optimum: 8.5
pH range: 7.5-9 (approx. half-maximal activity at pH 7.5, approx. 80% of maximal activity at pH 9.0)
Stability: stable to ammonium sulfate precipitation
Purification: alumina C-gamma gel, ammonium sulfate, hydroxyapatite, Cellex CM, unstable upon column chromatography

Renosto, F.; Martin, R.L.; Borrell, J.L.; Nelson, D.C.; Segel, I.H. ATP sulfurylase from trophosome tissue of Riftia pachyptila (hydrothermal vent tube worm) (1991), Arch. Biochem. Biophys., 290, 66-78.
Organisms: Riftia pachyptila
Protein: hydrothermal vent tube worm
Substrates and products: ATP + adenosine 5-phosphosulfate -> ADP + 3'-phosphoadenosine 5'-phosphosulfate (i.e. adenylylsulfate or APS; product: i.e. 3'-phosphoadenylylsulfate or PAPS, via a phosphorylated enzyme intermediate)
Metals and ions: Mg2+ (activation)
Source tissue: trophosome tissue
Temperature optimum: 30 °C (assay at)

Renosto, F.; Seubert, P.A.; Segel, I.H. Adenosine 5-phosphosulfate kinase from Penicillium chrysogenum. Purification and kinetic characterization (1984), J. Biol. Chem., 259, 2113-2123.
Organisms: Penicillium chrysogenum
Natural substrates and products: ATP + adenosine 5-phosphosulfate -> ADP + 3'-phosphoadenosine 5'-phosphosulfate (second step in pathway of assimilation of inorganic sulfate)
Substrates and products: ATP + adenosine 5-phosphosulfate <=> ADP + 3'-phosphoadenosine 5'-phosphosulfate (i.e. adenylylsulfate or APS; product: i.e. 3'-phosphoadenylylsulfate or PAPS, via a phosphorylated enzyme intermediate)
Metals and ions: Co2+ (5 mM, 58% of activation with Mg2+ or Mn2+); Mg2+ (activation); Mn2+ (5 mM yield the same reaction velocity as 5 mM Mg2+, excess inhibits slightly)
Inhibitors (-): 2'-Phosphoadenosine 5'-phosphosulfate; 3'-phosphoadenosine 5'-phosphosulfate (product inhibition); adenosine 5'-phosphosulfate (kinetics); ATP (inhibition by free ATP, i.e. in excess of total Mg2+)
KM: kinetic study; 0.0014 mM for adenosine 5'-phosphosulfate (pH 8.0, 30°C); 0.008 mM for 3'-phosphoadenosine 5'-phosphosulfate (pH 8.0, 30°C); 1.5 mM for ATP (pH 8.0, 30°C)
Specific activity: 24.7 µmol/min/mg
Source tissue: mycelium
Subunits: dimer (2 * 30000, SDS-PAGE)
Molecular weight: 30000 Da (2 * 30000, SDS-PAGE); 59000-60000 Da (gel filtration)
pH optimum: 8 (90% of maximal activity at pH 7.5 and pH 8.5)
Temperature optimum: 30 °C (assay at)
Thermal stability: 50 °C (rapid loss of activity, approx. 80% of activity is recovered upon cooling at 0°C, presence of MgATP2- accelerates the recovery process)
Purification: ammonium sulfate, Affi-gel blue, Matrix-gel green, Agarose A

Renosto, F.; Schultz, T.; Re, E.; Mazer, J.; Chandler, C.J.; Barron, A.; Segel, I.H. Comparative stability and catalytic and chemical properties of the sulfate-activating enzymes from Penicillium chrysogenum (mesophile) and Penicillium duponti (thermophile) (1985), J. Bacteriol., 164, 674-683.
Organisms: Penicillium chrysogenum, Penicillium duponti
Substrates and products: ATP + adenosine 5-phosphosulfate <=> ADP + 3'-phosphoadenosine 5'-phosphosulfate (i.e. adenylylsulfate or APS; product: i.e. 3'-phosphoadenylylsulfate or PAPS, via a phosphorylated enzyme intermediate) [Penicillium chrysogenum, Penicillium duponti]
Metals and ions: Mg2+ (activation) [Penicillium chrysogenum, Penicillium duponti]
Source tissue: mycelium [Penicillium chrysogenum, Penicillium duponti]
Subunits: dimer (2 * 33000, gel filtration at 46°C, the enzyme dissociates into two inactive monomers by heating above 42°C) [Penicillium chrysogenum]
Molecular weight: 33000 Da (2 * 33000, gel filtration at 46°C, the enzyme dissociates into two inactive monomers by heating above 42°C) [Penicillium chrysogenum]; 57000 Da (gel filtration at 22°C) [Penicillium chrysogenum]; 57000 Da (gel filtration at 22°C or 46°C) [Penicillium duponti]
Thermal stability: 35 °C (inactivation above, reversible by cooling to 0-30°C) [Penicillium chrysogenum]
Purification: partial [Penicillium duponti]

Renosto, F.; Seubert, P.A.; Knudson, P.; Segel, I.H. APS kinase from Penicillium chrysogenum. Dissociation and reassociation of subunits as the basis of the reversible heat inactivation (1985), J. Biol. Chem., 260, 1535-1544.
Organisms: Penicillium chrysogenum
Substrates and products: ATP + adenosine 5-phosphosulfate <=> ADP + 3'-phosphoadenosine 5'-phosphosulfate (i.e. adenylylsulfate or APS; product: i.e. 3'-phosphoadenylylsulfate or PAPS, via a phosphorylated enzyme intermediate)
Metals and ions: Mg2+ (activation)
Inhibitors (-): 2,4,6-Trinitrobenzene sulfonate (in the presence or absence of ATP-sulfurylase); diethyldicarbonate (in the presence or absence of ATP-sulfurylase)
Specific activity: 24.4 µmol/min/mg
Source tissue: mycelium
Subunits: dimer (2 * 33000, gel filtration at 46°C, the enzyme dissociates into two inactive monomers by heating above 42°C)
Molecular weight: 33000 Da (2 * 33000, gel filtration at 46°C, the enzyme dissociates into two inactive monomers by heating above 42°C); 57000 Da (gel filtration at 22°C)
Temperature optimum: 30 °C (assay at)
pH stability: 6 (below, reversible inactivation at 30°C, reactivation rate increases with increasing pH); 7 (reversible inactivation at 42°C)
Thermal stability: 36 °C (equilibrium between active and inactive enzyme form); 40 °C (reversible inactivation above by subunit dissociation, kinetics, MgATP2- or MgADP- stimulate reactivation); 43 °C (reversible inactivation, t1/2: 1 min); 50 °C (1 min, 80% reversible inactivation); 60-100 °C (1 min, 85% reversible inactivation); 80 °C (irreversible inactivation, t1/2: 47 min, pH 8, 0.023 mg protein/ml)
Stability: slow inactivation in dilute solutions, even at low temperatures

Renosto, F.; Martin, R.L.; Segel, I.H. Sulfate-activating enzymes of Penicillium chrysogenum. The ATP sulfurylase.adenosine 5-phosphosulfate complex does not serve as a substrate for adenosine 5-phosphosulfate kinase (1989), J. Biol. Chem., 264, 9433-9437.
Organisms: Penicillium chrysogenum
Reaction and mechanism: ATP + adenylyl sulfate = ADP + 3'-phosphoadenylyl sulfate (mechanism)
Substrates and products: ATP + adenosine 5-phosphosulfate <=> ADP + 3'-phosphoadenosine 5'-phosphosulfate (no substrate-chanelling of adenosine 5'-phosphosulfate between ATP-sulfurylase, EC 2.7.7.4, and APS-kinase, i.e. ATP-sulfurylase-APS-complex is no substrate for the kinase; product: i.e. 3'-phosphoadenylylsulfate or PAPS, via a phosphorylated enzyme intermediate); ATP + adenosine 5-phosphosulfate <=> ADP + 3'-phosphoadenosine 5'-phosphosulfate (i.e. adenylylsulfate or APS; product: i.e. 3'-phosphoadenylylsulfate or PAPS, via a phosphorylated enzyme intermediate)
Metals and ions: Mg2+ (activation)
KM: 0.0014 mM for adenosine 5'-phosphosulfate
Source tissue: mycelium

Kanno, N.; Sato, M.; Sato, Y. Purification and properties of adenosine-5'-phosphosulfate kinase from the marine red macroalga Porphyra yezoensis Ueda (1990), Bot. Mar., 33, 369-374.
Organisms: Neopyropia yezoensis
Protein: Ueda, marine alga
Substrates and products: ATP + adenosine 5-phosphosulfate -> ADP + 3'-phosphoadenosine 5'-phosphosulfate (ATP can be replaced by GTP, ITP or UTP; product: i.e. 3'-phosphoadenylylsulfate or PAPS, via a phosphorylated enzyme intermediate); ATP + adenosine 5-phosphosulfate -> ADP + 3'-phosphoadenosine 5'-phosphosulfate (optimal concentration of APS at 0.003 mM; product: i.e. 3'-phosphoadenylylsulfate or PAPS, via a phosphorylated enzyme intermediate); ATP + adenosine 5-phosphosulfate -> ADP + 3'-phosphoadenosine 5'-phosphosulfate (i.e. adenylylsulfate or APS; product: i.e. 3'-phosphoadenylylsulfate or PAPS, via a phosphorylated enzyme intermediate); CTP + adenosine 5-phosphosulfate -> CDP + 3'-phosphoadenosine 5'-phosphosulfate
Metals and ions: a divalent cation is required for activity
Inhibitors (-): adenosine 5'-phosphosulfate
KM: 0.00045 mM for adenosine 5'-phosphosulfate
Source tissue: thallus
Subunits: dimer (2 * 31000, dissociation)
Molecular weight: 31000 Da (2 * 31000, dissociation); 61000 Da (gel filtration)
pH optimum: 7
Purification: ammonium sulfate, affinity chromatography, gel filtration, ion-exchange chromatography

Schwenn, J.D.; Jender, H.G. A kinetic investigation of the APS-kinase from chlamydomonas reinhardii CW 15 (1981), Phytochemistry, 20, 601-604.
Organisms: Chlamydomonas reinhardtii
Substrates and products: ATP + adenosine 5-phosphosulfate i.e. adenylylsulfate or APS; products: ADP + 3'-phosphoadenosine 5'-phosphosulfate i.e. 3'-phosphoadenylylsulfate or PAPS, via a phosphorylated enzyme intermediate
Metals and ions: Mg2+ activation
Inhibitors (-): adenosine 5'-phosphosulfate substrate inhibition above 0.03-0.04 mM; ATP in the absence of ATP regenerating system, substrate inhibition above 0.6 mM, in the presence of ATP regenerating system, substrate inhibition above 0.2 mM
Purification: ammonium sulfate, Sephacryl S-200, partially purified
KM (mM): 0.006 adenosine 5'-phosphosulfate pH 8.0; 0.05 0.06 ATP pH 8.0
Organism: CW15, cell wall mutant
Specific activity (µmol/min/mg): 0.002 0.006

Schwenn, J.D.; Jender, H.G. Purification and properties of the ATP:adenylylsulfate 3'-phosphotransferase from chlamydomonas reinhardii (1984), Arch. Microbiol., 138, 9-14.
Organisms: Chlamydomonas reinhardtii
Protein: CW15, cell wall mutant
Substrates and products: ATP + adenosine 5-phosphosulfate <=> ADP + 3'-phosphoadenosine 5'-phosphosulfate (ATP can be replaced by GTP, ITP or UTP; product: i.e. 3'-phosphoadenylylsulfate or PAPS, via a phosphorylated enzyme intermediate); ATP + adenosine 5-phosphosulfate <=> ADP + 3'-phosphoadenosine 5'-phosphosulfate (GTP, ITP or UTP are poor substrates; product: i.e. 3'-phosphoadenylylsulfate or PAPS, via a phosphorylated enzyme intermediate); ATP + adenosine 5-phosphosulfate <=> ADP + 3'-phosphoadenosine 5'-phosphosulfate (i.e. adenylylsulfate or APS; product: i.e. 3'-phosphoadenylylsulfate or PAPS, via a phosphorylated enzyme intermediate); CTP + adenosine 5-phosphosulfate -> CDP + 3'-phosphoadenosine 5'-phosphosulfate; dATP + adenosine 5-phosphosulfate -> dADP + 3'-phosphoadenosine 5'-phosphosulfate
Metals and ions: K+ (10 mM, 60% stimulation compared to Mg2+); Mg2+ (activation); Mn2+; not activated by Cu2+ or Na+
Activators (+): dithioerythritol (2 mM, 200% activation); dithiothreitol (activation); dithiothreitol (2 mM, 200% activation); not activated by 2-mercaptoethanol; Na2SO3 (5 mM, 200% activation)
Inhibitors (-): 4-Aminophenylacetate (0.008 mM, 50% inhibition); AMP; Bromosuccinimide (strong inhibition); CMP; Co2+ (2 mM, 63% inhibition); Cu2+ (2 mM, 90% inhibition); GMP; N-ethylmaleimide (0.02 mM, 50% inhibition); p-chloromercuribenzoate (0.005 mM, 50% inhibition); UMP
KM: 0.002 mM for adenosine 5'-phosphosulfate (pH 6.8, 30°C); 0.007 mM for ATP (pH 6.8, 30°C)
Specific activity: 0.136 µmol/min/mg
Subunits: x * 44000, SDS-PAGE
Molecular weight: 44000 Da (x * 44000, SDS-PAGE)
pH optimum: pI: 6.2; 6; 6.5-7.5 (in MES-Tricine-HEPES buffer); 6.8 (in imidazole buffer)
pH range: 5.5-8.5 (approx. 80% of maximal activity at pH 5.5, approx. half-maximal activity at pH 8.5); 6-8 (approx. 80% of maximal activity at pH 6.0, approx. 65% of maximal activity at pH 8.0, imidazole buffer); 6-8.5 (approx. 70% of maximal activity at pH 6.0, approx. 75% of maximal activity at pH 8.5, MES-Tricine-HEPES buffer)
Temperature optimum: 30 °C (assay at)
Stability: more stable in ampholyte polybuffer 74 than in Tris or imidazole buffers; slow freezing can cause loss of activity
Storage: -20°C, stable to prolonged storage
Purification: ammonium sulfate, Sephacryl S-300, chromatofocusing, 2'5'-ADP-agarose

Schwenn, J.D.; Schriek, U. A new role for thioredoxin in assimilatory silphate reduction. Activation of the adenylylsulphate kinase from the green alga chlamydomonas reinhardii CW 15 (1984), FEBS Lett., 170, 76-80.
Organisms: Chlamydomonas reinhardtii
Substrates and products: ATP + adenosine 5-phosphosulfate i.e. adenylylsulfate or APS; products: ADP + 3'-phosphoadenosine 5'-phosphosulfate i.e. 3'-phosphoadenylylsulfate or PAPS, via a phosphorylated enzyme intermediate
Activators (+): Thioredoxin f from spinach, 0.002 mg, 3fold activation in the presence of saturating concentrations of thiols
Temperature optimum: 30 assay at
Organism: CW15, cell wall mutant

Satishchandran, C.; Markham, G.D. Adenosine-5-phosphosulfate kinase from Escherichia coli K12. Purification, characterization, and identification of a phosphorylated enzyme intermediate (1989), J. Biol. Chem., 264, 15012-15021.
Organisms: Escherichia coli
Protein: overproducing K12 strain, JM83/pTL3/pGP1-2
Reaction and mechanism: ATP + adenylyl sulfate = ADP + 3'-phosphoadenylyl sulfate (mechanism)
Substrates and products: ADP + 3'-phosphoadenylyl sulfate <=> ATP + adenylyl sulfate; ATP + adenosine 5-phosphosulfate <=> ADP + 3'-phosphoadenosine 5'-phosphosulfate (no substrates are AMP, forward reaction, and 2'-phosphoadenosine 5'-phosphosulfate, reverse reaction; product: i.e. 3'-phosphoadenylylsulfate or PAPS, via a phosphorylated enzyme intermediate); ATP + adenosine 5-phosphosulfate <=> ADP + 3'-phosphoadenosine 5'-phosphosulfate (i.e. adenylylsulfate or APS; product: i.e. 3'-phosphoadenylylsulfate or PAPS, via a phosphorylated enzyme intermediate)
Metals and ions: Cd2+ (0.42 and 1.1 mM, maximal activation of forward reaction in the presence of 0.42 and 1.1 mM ATP respectively); Co2+ (0.42 and 1.1 mM, maximal activation of forward reaction in the presence of 0.42 and 1.1 mM ATP respectively, inhibitory in excess); Mg2+ (0.42 and 1.1 mM, maximal activation of forward reaction in the presence of 0.42 and 1.1 mM ATP respectively, maximal activation of reverse reaction at concentrations that equals the ADP concentration at 0.03 and 0.07 mM); Mn2+ (0.42 and 1.1 mM, maximal activation of forward reaction in the presence of 0.42 and 1.1 mM ATP respectively, inhibitory in excess); no monovalent cations required, stereochemistry of divalent metal ion coordination
Inhibitors (-): adenosine 5'-phosphosulfate; ADP (free form, reverse reaction, weak); ATP (free form, weak inhibition; MgATP2-: product inhibition, reverse reaction); Cd2+ (in excess); Co2+ (in excess, activating below); EDTA; Mn2+ (in excess, activating below); not inhibited by Mg2+
Ki: 0.0004 mM for adenosine 5'-phosphosulfate (pH 8.0, 25°C)
KM: kinetic study; 0.00025 mM for adenosine 5'-phosphosulfate (pH 8.0, 25°C); 0.01 mM for ATP (pH 8.0, 25°C); 0.13 mM for ADP (pH 8.0, 25°C); 0.13 mM for ADP (ADP in form of MgADP-); 0.37 mM for 3'-phosphoadenosine 5'-phosphosulfate (pH 8.0, 25°C)
kcat: 50 s-1 for adenosine 5-phosphosulfate (pH 8.0, 30°C)
Specific activity: 153 µmol/min/mg
Subunits: dimer (2 * 21000, phosphorylated enzyme, SDS-PAGE); dimer (native protein undergoes dimer-tetramer interconversions depending on experimental conditions and phosphorylation state); tetramer (native protein undergoes dimer-tetramer interconversions depending on experimental conditions and phosphorylation state); tetramer (4 * 21000, dephosphorylated enzyme, SDS-PAGE)
Molecular weight: 21000 Da (2 * 21000, phosphorylated enzyme, SDS-PAGE); 21000 Da (4 * 21000, dephosphorylated enzyme, SDS-PAGE); 40000 Da (phosphorylated enzyme, gel filtration); 80000 Da (dephosphorylated enzyme, gel filtration)
Temperature optimum: 25 °C (assay at)
Purification: ammonium sulfate, phenyl-Sepharose, Q-Sepharose, Sephacryl S-300, hydroxylapatite, pentyl- agarose, aminohexyl agarose, ATP-agarose

Satishchandran, C.; Hickman, Y.N.; Markham, G.D. Characterization of the phosphorylated enzyme intermediate formed in the adenosine 5-phosphosulfate kinase reaction (1992), Biochemistry, 31, 11684-11688.
Organisms: Escherichia coli
Reaction and mechanism: ATP + adenylyl sulfate = ADP + 3'-phosphoadenylyl sulfate (mechanism)
Natural substrates and products: ATP + adenosine 5-phosphosulfate -> ADP + 3'-phosphoadenosine 5'-phosphosulfate (ultimate step in biosynthesis of 3'-phosphoadenosine 5'-phosphosulfate, the primary biological sulfuryl donor)
Substrates and products: ATP + adenosine 5-phosphosulfate -> ADP + 3'-phosphoadenosine 5'-phosphosulfate (in the absence of adenosine 5'-phosphosulfate ATP phosphorylates the enzyme at a rate equivalent to the overall kinase reaction, phosphorylation site: Ser-109; product: i.e. 3'-phosphoadenylylsulfate or PAPS, via a phosphorylated enzyme intermediate); ATP + adenosine 5-phosphosulfate -> ADP + 3'-phosphoadenosine 5'-phosphosulfate (i.e. adenylylsulfate or APS; product: i.e. 3'-phosphoadenylylsulfate or PAPS, via a phosphorylated enzyme intermediate)
Post-translational modification: side-chain modification (enzyme is phosphorylated upon incubation with ATP, phosphorylation site is identified as Ser109, phosphorylated enzyme is kinetically competent)
Subunits: x * 22321, deduced from DNA sequence of cysC coding region
Molecular weight: 22321 Da (x * 22321, deduced from DNA sequence of cysC coding region)
Cloning: structural gene cysC

Schriek, U.; Schwenn, J.D. Properties of the purified APS-kinase from Escherichia coli and Saccharomyces cerevisiae (1986), Arch. Microbiol., 145, 32-38.
Organisms: Escherichia coli, Escherichia coli AN1460, Saccharomyces cerevisiae
Substrates and products: ATP + adenosine 5-phosphosulfate -> ADP + 3'-phosphoadenosine 5'-phosphosulfate (i.e. adenylylsulfate or APS; product: i.e. 3'-phosphoadenylylsulfate or PAPS, via a phosphorylated enzyme intermediate) [Escherichia coli, Saccharomyces cerevisiae, Escherichia coli AN1460]
Activators (+): ascorbate (activation) [Escherichia coli]; dithiothreitol (activation) [Escherichia coli, Saccharomyces cerevisiae]; glutathione (reduced glutathione increases the activity significantly) [Escherichia coli, Saccharomyces cerevisiae]; L-cysteine (activation) [Escherichia coli]; not activated by 2-mercaptoethanol [Escherichia coli, Saccharomyces cerevisiae]; not activated by L-cysteine and ascorbate [Saccharomyces cerevisiae]; thioredoxin (activation in the presence of dithiothreitol) [Escherichia coli, Saccharomyces cerevisiae]
Inhibitors (-): 2,4,6-Trinitrobenzene sulfonate (0.05 mM, complete inhibition) [Escherichia coli]; 2,4,6-Trinitrobenzene sulfonate (0.05 mM, 28% inhibition) [Saccharomyces cerevisiae]; 2,6-dichlorophenol indophenol (0.05 mM, complete inhibition) [Escherichia coli, Saccharomyces cerevisiae]; Bromosuccinimide (0.05 mM, complete inhibition) [Escherichia coli, Saccharomyces cerevisiae]; dehydroascorbate [Escherichia coli, Saccharomyces cerevisiae]; FAD [Escherichia coli, Saccharomyces cerevisiae]; ferricyanide (0.05 mM, complete inhibition) [Escherichia coli]; GSSG [Escherichia coli, Saccharomyces cerevisiae]; Mercuriphenylacetate (0.05 mM, complete inhibition) [Escherichia coli, Saccharomyces cerevisiae]; not inhibited by ferricyanide [Saccharomyces cerevisiae]; oxidized glutathione (thioredoxin reverses inactivation) [Escherichia coli]
Specific activity: 0.614 µmol/min/mg [Escherichia coli, Saccharomyces cerevisiae]; 0.843 µmol/min/mg [Escherichia coli, Saccharomyces cerevisiae]
Localisation: cytosol [Escherichia coli, Saccharomyces cerevisiae]
Subunits: dimer (2 * 28000-29500, dithiothreitol-treated enzyme, SDS-PAGE) [Saccharomyces cerevisiae]; dimer (2 * 40000-45000, dithiothreitol-treated enzyme, SDS-PAGE) [Escherichia coli]; tetramer (monomers and dimers are catalytically active) [Escherichia coli]
Molecular weight: 29500 Da (in the presence of dithiothreitol, gel filtration) [Saccharomyces cerevisiae]; 40000-45000 Da (gel filtration) [Saccharomyces cerevisiae]; 49500-52000 Da (gel filtration) [Saccharomyces cerevisiae]; 85000-90000 Da (gel filtration) [Escherichia coli]
pH optimum: pI: 5.5 [Escherichia coli, Saccharomyces cerevisiae]; pI: 7.4 [Escherichia coli, Saccharomyces cerevisiae]; 6.8-7 [Escherichia coli, Saccharomyces cerevisiae]; 8 [Escherichia coli, Saccharomyces cerevisiae]
pH range: 6-8 (continuous increase of activity from pH 6.0 to 8.0) [Escherichia coli, Saccharomyces cerevisiae]; 6.8-8 (maximal activity at pH 6.8, approx. half-maximal activity at pH 8.0) [Escherichia coli, Saccharomyces cerevisiae]
Stability: rapid loss of activity in dilute solutions [Escherichia coli, Saccharomyces cerevisiae]
Purification: ammonium sulfate, Blue Sepharose, Sephacryl S-200, PBE 94, Red Sepharose, phenyl-sepharose [Saccharomyces cerevisiae]; ammonium sulfate, Giogel P2, Blue Sepharose, Sephacryl S-300, PBE 94 [Escherichia coli]

Bandurski, R.S.; Wilson, L.G.; Squires, C.L. The mechanism of “active sulfate” formation (1956), J. Am. Chem. Soc., 78, 6408-6409.
Organisms: Saccharomyces cerevisiae
Substrates and products: ATP + adenosine 5-phosphosulfate -> ADP + 3'-phosphoadenosine 5'-phosphosulfate (i.e. adenylylsulfate or APS; product: i.e. 3'-phosphoadenylylsulfate or PAPS, via a phosphorylated enzyme intermediate)

Robbins, P.W.; Lipmann, F. The enzymatic sequence in the biosynthesis of active sulfate (1956), J. Am. Chem. Soc., 78, 6409-6410.
Organisms: Saccharomyces cerevisiae
Substrates and products: ATP + adenosine 5-phosphosulfate -> ADP + 3'-phosphoadenosine 5'-phosphosulfate (i.e. adenylylsulfate or APS; product: i.e. 3'-phosphoadenylylsulfate or PAPS, via a phosphorylated enzyme intermediate)
Metals and ions: Mg2+ (activation); a divalent cation is required for activity
Specific activity: 0.208 µmol/min/mg
Purification: partial

Rosenthal, E.; Leustak, T. A multifunctional Urechis caupo protein, PAPS synthetase, has both ATP sulfurylase and APS kinase activities (1995), Gene, 165, 243-248.
Organisms: Rattus norvegicus, Urechis caupo
Protein: Q27128 (marine worm, bifunctional PAPS senthetase) [Urechis caupo]
Substrates and products: ATP + adenosine 5-phosphosulfate -> ADP + 3'-phosphoadenosine 5'-phosphosulfate (enzyme has both ATP sulfurylase and APS kinase activity; product: i.e. 3'-phosphoadenylylsulfate or PAPS, via a phosphorylated enzyme intermediate) [Urechis caupo]; ATP + adenosine 5-phosphosulfate -> ADP + 3'-phosphoadenosine 5'-phosphosulfate (i.e. adenylylsulfate or APS; product: i.e. 3'-phosphoadenylylsulfate or PAPS, via a phosphorylated enzyme intermediate) [Rattus norvegicus, Urechis caupo]
Source tissue: adult (PAPS synthetase mRNA) [Urechis caupo]; embryo (PAPS synthetase mRNA) [Urechis caupo]; oocyte (PAPS synthetase mRNA) [Urechis caupo]
Subunits: x * 57000, in vitro translation product, SDS-PAGE [Urechis caupo]; x * 68000, deduced from nucleotide sequence [Urechis caupo]
Molecular weight: 57000 Da (x * 57000, in vitro translation product, SDS-PAGE) [Urechis caupo]; 68000 Da (x * 68000, deduced from nucleotide sequence) [Urechis caupo]
Cloning: in vitro transcription/translation [Urechis caupo]
Names used: PAPS synthetase []

Onda, M.; Hayashi, M.; Suiko, M.; Liu, M.C.; Nakajima, H. Purification and characterization of adenosine 5'-phosphosulfate kinase from the thermophilic bacterium Bacillus stearothermophilus (1996), Biosci. Biotechnol. Biochem., 60, 134-136.
Organisms: Geobacillus stearothermophilus, Saccharomyces cerevisiae
Substrates and products: ATP + adenosine 5-phosphosulfate -> ADP + 3'-phosphoadenosine 5'-phosphosulfate (i.e. adenylylsulfate or APS; product: i.e. 3'-phosphoadenylylsulfate or PAPS, via a phosphorylated enzyme intermediate) [Saccharomyces cerevisiae, Geobacillus stearothermophilus]
Metals and ions: Co2+ (164% of activation with Mg2+) [Geobacillus stearothermophilus]; Mg2+ [Geobacillus stearothermophilus]; Mn2+ (274% of activation with Mg2+) [Geobacillus stearothermophilus]; Zn2+ (309% of activation with Mg2+) [Geobacillus stearothermophilus]
Inhibitors (-): not inhibited by adenosine 5'-phosphosulfate [Geobacillus stearothermophilus]
KM: 0.042 mM for adenosine 5'-phosphosulfate (pH 8.0, 30°C) [Geobacillus stearothermophilus]; 0.22 mM for ATP (pH 8.0, 30°C) [Geobacillus stearothermophilus]
Specific activity: 1.7 µmol/min/mg [Geobacillus stearothermophilus]
Subunits: dimer [Saccharomyces cerevisiae]; dimer (2 * 26000, SDS-PAGE) [Geobacillus stearothermophilus]
Molecular weight: 26000 Da (2 * 26000, SDS-PAGE) [Geobacillus stearothermophilus]; 50000 Da (gel filtration) [Geobacillus stearothermophilus]
pH optimum: 6.8-7 [Saccharomyces cerevisiae]; 7-8 [Geobacillus stearothermophilus]
Thermal stability: 25 °C (no loss of activity after 7 d at room temperatures) [Geobacillus stearothermophilus]; 25 °C (70% loss of activity after 7 d at room temperature) [Saccharomyces cerevisiae]; 60 °C (complete inactivation after 15 min) [Saccharomyces cerevisiae]; 70 °C (no significant loss of activity after 15 min) [Geobacillus stearothermophilus]
Purification: DEAE-Sepharose, Matrex gel blue A, phenyl Cellofine [Geobacillus stearothermophilus]

Lee, S.; Leustek, T. APS kinase from Arabidopsis thaliana: genomic organization, expression, and kinetic analysis of the recombinant enzyme (1998), Biochem. Biophys. Res. Commun., 247, 171-175.
Organisms: Arabidopsis thaliana
Protein: APK1 (Q43295)
Substrates and products: ATP + adenosine 5-phosphosulfate -> ADP + 3'-phosphoadenosine 5'-phosphosulfate (i.e. adenylylsulfate or APS; product: i.e. 3'-phosphoadenylylsulfate or PAPS, via a phosphorylated enzyme intermediate)
Inhibitors (-): adenosine 5'-phosphosulfate (substrate inhibition above 0.01 mM)
KM: 0.0036 mM for adenosine 5'-phosphosulfate (25°C); 1.9 mM for ATP (25°C)
Localisation: chloroplast (localization is suggested by an in vitro chloroplast import assay)
Source tissue: leaf (APS kinase mRNA); root (APS kinase mRNA)
Subunits: x * 29786, deduced from nucleotide sequence
Molecular weight: 29786 Da (x * 29786, deduced from nucleotide sequence)
Storage: -70°C, recombinant APS kinase fusion protein, 1 year, no loss of activity
Cloning: expression in Escherichia coli as fusion protein with glutathione-S-transferase or maltose binding protein

MacRae, I.J.; Rose, A.B.; Segel, I.H. Adenosine 5'-phosphosulfate kinase from Penicillium chrysogenum. site-directed mutagenesis at putative phosphoryl-accepting and ATP P-loop residues (1998), J. Biol. Chem., 273, 28583-28589.
Organisms: Escherichia coli, Penicillium chrysogenum
Protein: cysC (P23846) [Escherichia coli]; Q12657 [Penicillium chrysogenum]
Substrates and products: ATP + adenosine 5-phosphosulfate -> ADP + 3'-phosphoadenosine 5'-phosphosulfate (i.e. adenylylsulfate or APS; product: i.e. 3'-phosphoadenylylsulfate or PAPS, via a phosphorylated enzyme intermediate) [Penicillium chrysogenum, Escherichia coli]; ATP + adenosine 5-phosphosulfate <=> ADP + 3'-phosphoadenosine 5'-phosphosulfate (i.e. adenylylsulfate or APS; product: i.e. 3'-phosphoadenylylsulfate or PAPS, via a phosphorylated enzyme intermediate) [Penicillium chrysogenum]; ATP + adenylyl sulfate <=> ADP + 3'-phosphoadenylyl sulfate [Penicillium chrysogenum]
Activators (+): ammonium sulfate (high salt activates at high adenosine 5'-phosphosulfate concentrations but inhibits at low adenosine 5'-phosphosulfate concentrations) [Penicillium chrysogenum]
Inhibitors (-): ammonium sulfate (high salt inhibits at low adenosine 5'-phosphosulfate concentrations, but activates at high adenosine 5'-phosphosulfate concentrations) [Penicillium chrysogenum]
KM: 0.001 mM for adenosine 5'-phosphosulfate (pH 8.1, 30°C, wild-type enzyme at 100 mM ammonium sulfate) [Penicillium chrysogenum]; 0.003 mM for 3'-phosphoadenosine 5'-phosphosulfate (pH 8.1, 30°C, wild-type enzyme) [Penicillium chrysogenum]; 0.012 mM for adenosine 5'-phosphosulfate (pH 8.1, 30°C, S107A mutant enzyme at 100 mM ammonium sulfate) [Penicillium chrysogenum]; 0.039 mM for 3'-phosphoadenosine 5'-phosphosulfate (pH 8.1, 30°C, S107A mutant enzyme) [Penicillium chrysogenum]; 0.8 mM for ATP (pH 8.1, 30°C, wild-type enzyme at 100 mM ammonium sulfate) [Penicillium chrysogenum]; 0.8 mM for ATP (ATP in form of MgATP2-) [Penicillium chrysogenum]; 2.4 mM for ATP (pH 8.1, 30°C, S107A mutant enzyme) [Penicillium chrysogenum]; 2.4 mM for ATP (ATP in form of MgATP2-) [Penicillium chrysogenum]
Variants: S104A (similar properties as wild-type) [Penicillium chrysogenum]; S107A (similar properties as wild-type enzyme) [Penicillium chrysogenum]; S107C (similar properties as wild-type, suggesting that S107 is not essential for activity but may be located in the substrate binding pocket) [Penicillium chrysogenum]; S97A (similar properties as wild-type) [Penicillium chrysogenum]; S99A (similar properties as wild-type) [Penicillium chrysogenum]; T103A (similar properties as wild-type) [Penicillium chrysogenum]; Y109F (similar properties as wild-type, velocity curve is shifted to the far right) [Penicillium chrysogenum]
Cloning: expression of wild-type and S107A mutant enzyme in Escherichia coli [Penicillium chrysogenum]

Venkatachalam, K.V.; Akita, H.; Strott, C.A. Molecular cloning, expression, and characterization of human bifunctional 3'-phosphoadenosine 5'-phosphosulfate synthase and its functional domains (1998), J. Biol. Chem., 273, 19311-19320.
Organisms: Homo sapiens
Protein: PAPSS1 (O43252) (bifunctional 3'-phosphoadenosine 5'-phosphosulfate synthase)
Substrates and products: ATP + adenosine 5-phosphosulfate -> ADP + 3'-phosphoadenosine 5'-phosphosulfate (enzyme has both ATP sulfurylase and APS kinase activity; product: i.e. 3'-phosphoadenylylsulfate or PAPS, via a phosphorylated enzyme intermediate); ATP + adenosine 5-phosphosulfate -> ADP + 3'-phosphoadenosine 5'-phosphosulfate (i.e. adenylylsulfate or APS; product: i.e. 3'-phosphoadenylylsulfate or PAPS, via a phosphorylated enzyme intermediate)
KM: 0.0004 mM for adenosine 5'-phosphosulfate (pH 8.0, 37°C, COS-1 cell-expressed full length PAPS synthase); 0.0006 mM for adenosine 5'-phosphosulfate (pH 8.0, 37°C, COS-1 cell-expressed N-terminal fragment); 0.0023 mM for adenosine 5'-phosphosulfate (pH 8.0, 37°C, Escherichia coli-expressed N-terminal fragment); 0.0026 mM for adenosine 5'-phosphosulfate (pH 8.0, 37°C, Escherichia coli-expressed full length PAPS synthase); 0.23 mM for ATP (pH 8.0, 37°C, COS-1 cell-expressed N-terminal fragment); 0.26 mM for ATP (pH 8.0, 37°C, E. coli expressed N-terminal fragment); 0.45 mM for ATP (pH 8.0, 37°C, E. coli-expressed full length PAPS synthase)
Cloning: expression of full-length PAPS synthase and 1-268 N-terminal fragment in COS-1 cells and Escherichia coli
Names used: PAPS synthase